Compound: cis-1,2-Dihydroxy-4-methylcyclohexa-3,5-diene-1-carboxylate
KEGG compound C06729
Also called: 4-Methylcyclohexa-3,5-diene-1,2-cis-diol-1-carboxylic acid

[Properties]
Formula: C8H10O4
Exact mass: 170.0579
Mol weight: 170.16

[Reactions]
Toluate + Oxygen + NADH + H+ <=> cis-1,2-Dihydroxy-4-methylcyclohexa-3,5-diene-1-carboxylate + NAD+ (R05290, EC 1.14.12.-)
Toluate + Oxygen + NADPH + H+ <=> cis-1,2-Dihydroxy-4-methylcyclohexa-3,5-diene-1-carboxylate + NADP+ (R05291, EC 1.14.12.-)
cis-1,2-Dihydroxy-4-methylcyclohexa-3,5-diene-1-carboxylate + NAD+ <=> 4-Methylcatechol + CO2 + NADH + H+ (R05292, EC 1.3.1.67)
cis-1,2-Dihydroxy-4-methylcyclohexa-3,5-diene-1-carboxylate + NADP+ <=> 4-Methylcatechol + CO2 + NADPH + H+ (R05293, EC 1.3.1.67)

[Pathways]
Xylene degradation (map00622)
Metabolic pathways (map01100)
Microbial metabolism in diverse environments (map01120)
Degradation of aromatic compounds (map01220)

[Modules]
Benzoate degradation, benzoate => catechol / methylbenzoate => methylcatechol (M00551)

[Cross-references]
PubChem: 8951
ChEBI: 17095 182528
NIKKAJI: J2.368.064E
